dock4a (ZFIN:ZDB-GENE-090112-1)
GO-CAM causal activity model. Organism: Danio rerio.

Annotated activities:
- dock4a acts causally upstream of or within erythrocyte development [mutant phenotype: PMID 26578796]